Tirofiban Action Pathway (SMP0000267, PW000293)

Organism: Homo sapiens
Category: Metabolite Pathway / Drug Action

Summary
Tirofiban is a platelet aggregation inhibitor drug sold under the name Aggrastat. It is specifically a small molecule that inhibits the glycoprotein IIb/IIIa receptor of platelets. It is administered intravenously, and can act to decrease platelet aggregation by over 90% after the infusion, and can help prevent aggregation for up to two days after administration. In the vein, tirofiban causes a conformational change in the integrins on the surface of activated platelets. This prevents the binding of fibrinogen to these integrins, which in turn prevents the platelets from being held together by these fibrinogen fibres. The conformational change also prevents the binding of von Willebrand factor to the platelets, which also prevents aggregation and adhesion.

Regulation
Inhibition (-): Tirofiban [Extracellular Space]; Integrin (ITGB3, ITGA2B) [Cell Membrane]; Tirofiban inhibition of Integrin

Linked pathways
Tirofiban inhibition of Integrin

Proteins
Integrin beta-3 (ITGB3, P05106); Integrin alpha-IIb (ITGA2B, P08514)

Metabolites
Tirofiban

References
PMID 17054247, PMID 18520712, PMID 2439501, PMID 2345548, PMID 2322558